MNXR150066: octanoyl-[acp]:protein N6-octanoyltransferase

Reaction: Protein N6-(octanoyl)lysine (MNXM4090) + ACP (MNXM740696) = Octanoyl-ACP (MNXM728540) + [Lipoyl-carrier protein]-L-lysine (MNXM91491)
Not balanced or not checked.
EC numbers: 2.3.1.181 (lipoyl(octanoyl) transferase)

The same reaction in each source database:
- ModelSEED rxn07580 (octanoyl-[acp]:protein N6-octanoyltransferase; R07766): Octanoyl-ACP + Apoprotein = H+ + ACP + Protein N6-(octanoyl)lysine
